Pathway figure: Schematic diagram displaying the effect of puerarin on blood pressure
Paper: Puerarin Alleviates Blood Pressure via Inhibition of ROS/TLR4/NLRP3 Inflammasome Signaling Pathway in the Hypothalamic Paraventricular Nucleus of Salt-Induced Prehypertensive Rats. Hong-Li Gao, et al. Nutrients. 2024 Aug;16(16). PMC11356837, F9

Caption: A schematic diagram displaying the effect of puerarin on blood pressure. Puerarin improved salt-induced prehypertension, which may occur via the ROS/TLR4/NLRP3 inflammasome signaling pathway in the PVN
